Integrated cancer pathway
Organism: Homo sapiens. WikiPathways WP1971.
Classified as: cancer pathway; cancer

This integrated cancer pathway describes the key mechanisms involved in the development of cancer containing the key prognostic markers and pathogenetic factors.


Proteins on this pathway have targeted assays available via the CPTAC Assay Portal.

Steps of the pathway:
- (MIR29C, MIR29B2, MIR29B1) inhibits PTEN_HUMAN (PMID 20086245, 21359530)
- ATM_HUMAN stimulates Cctlp
- ATM_HUMAN stimulates DNA-PK
- ATM_HUMAN stimulates CHK2_HUMAN (CHEK2)
- ATM_HUMAN stimulates BRCA1_HUMAN
- ATM_HUMAN stimulates P53_HUMAN (TP53)
- Cctlp binds BRCA1_HUMAN
- BRCA1_HUMAN stimulates BASC Comlex (MRE11_HUMAN, MSH6_HUMAN, MSH2_HUMAN, RAD50_HUMAN, Q8NBS1_HUMAN (ATP13A2), BLM_HUMAN)
- BRCA1_HUMAN stimulates Swi/SNF
- BRCA1_HUMAN stimulates BRCA1_HUMAN
- BRCA1_HUMAN binds P53_HUMAN (TP53)
- BRCA1_HUMAN stimulates E2F1_HUMAN
- BRCA1_HUMAN stimulates CHK1_HUMAN (CHEK1)
- BRCA1_HUMAN stimulates STAT1_HUMAN
- BRCA1_HUMAN stimulates ATF1
- BRCA1_HUMAN stimulates RB_HUMAN (RB1)
- BRCA1_HUMAN stimulates PLK1
- BRCA1_HUMAN stimulates OCT1 (POU2F1)
- BRCA1_HUMAN modifies BACH1 (GRIK1-AS2)
- P53_HUMAN (TP53) stimulates PTEN_HUMAN
- P53_HUMAN (TP53) stimulates MDM2_HUMAN; MDM2_HUMAN stimulates P53_HUMAN (TP53)
- MDM2_HUMAN inhibits P53_HUMAN (TP53)
- CHK1_HUMAN (CHEK1) stimulates P53_HUMAN (TP53)
- CHK1_HUMAN (CHEK1) inhibits CDC25A
- CHK1_HUMAN (CHEK1) inhibits CDC25B
- RB_HUMAN (RB1) inhibits E2F1_HUMAN
- CHK2_HUMAN (CHEK2) stimulates BRCA1_HUMAN
- CHK2_HUMAN (CHEK2) stimulates P53_HUMAN (TP53)
- CHK2_HUMAN (CHEK2) inhibits CDC25B
- MIR21 inhibits PTEN_HUMAN (PMID 17681183)
- MIR21 inhibits CDC25A (PMID 18591254)
- ATR_HUMAN stimulates CHK1_HUMAN (CHEK1)
- SMAD2_HUMAN stimulates E2F1_HUMAN
- SMAD3_HUMAN stimulates p21 (CDKN1A)
- SMAD3_HUMAN stimulates p15 (CDKN2B)
- SMAD3_HUMAN stimulates p27 (CDKN1B)
- p21 (CDKN1A) inhibits CDK4_HUMAN
- p21 (CDKN1A) inhibits CDK2_HUMAN
- p21 (CDKN1A) inhibits CDC2_HUMAN (CDK1)
- CDK4_HUMAN inhibits RB_HUMAN (RB1)
- p14 inhibits MDM2_HUMAN
- AKT1_HUMAN stimulates MDM2_HUMAN
- AKT1_HUMAN stimulates ASK1 (MAP3K5)
- CASP9_HUMAN stimulates CASP3_HUMAN
- p38 stimulates MYC
- CASP8_HUMAN stimulates CASP3_HUMAN
- BAD_HUMAN inhibits BCL2_HUMAN
- BCL2_HUMAN inhibits BAX_HUMAN
- BCL2_HUMAN stimulates MMP1_HUMAN
- NOXA1_HUMAN inhibits BCL2_HUMAN
- JAK1_HUMAN stimulates p13K

Also drawn, without a connecting line: BARD1_HUMAN; PUMA (BBC3)

Gene products (49): ATF1, POU2F1, CDKN1A, CDK4, BBC3, MIR29C, CDC25B, ATM, CASP9, CASP8, ATR, CDK2, CDK1, MIR29B2, CDC25A, TP53, NOXA1, MRE11, MAP3K5, BARD1, CASP3, RB1, BAD, GRIK1-AS2, CHEK1, PLK1, SMAD2, SMAD3, MSH6, AKT1, MSH2, BCL2, MDM2, MIR29B1, BRCA1, STAT1, CHEK2, BAX, RAD50, MMP1, ATP13A2, JAK1, PTEN, MIR21, CDKN2B, CDKN1B, BLM, E2F1, MYC

Small molecules: DNA-PK

Notes on components:
- SMAD2_HUMAN: Tumor supressor
- CHK2_HUMAN (CHEK2): Phosphorylated
- BRCA1_HUMAN: Phosphorylated
References:
- Gabriely G et al. (2008) MicroRNA 21 promotes glioma invasion by targeting matrix metalloproteinase regulators. Mol Cell Biol. PMID 18591254
- Zhao JJ et al. (2010) microRNA expression profile and identification of miR-29 as a prognostic marker and pathogenetic factor by targeting CDK6 in mantle cell lymphoma. Blood. PMID 20086245
- Meng F et al. (2007) MicroRNA-21 regulates expression of the PTEN tumor suppressor gene in human hepatocellular cancer. Gastroenterology. PMID 17681183
- Wang C et al. (2011) miR-29b regulates migration of human breast cancer cells. Mol Cell Biochem. PMID 21359530